Regulation of ecdysteroidogenesis
Transcriptome Analysis of Drosophila melanogaster Third Instar Larval Ring Glands Points to Novel Functions and Uncovers a Cytochrome p450 Required for Development. Danielle Christesen, et al. G3 (Bethesda). 2017 Feb;7(2):467-479. PMC5295594, F2

Regulation of ecdysteroidogenesis. A huge range of factors influence the ecdysteroidogenic output of the PG cells. PTTH is the major tropic regulator. When PTTH binds its receptor Torso, this activates a Ras-Raf-ERK pathway and a Ca2+-dependent pathway. Other tropic pathways include ILP signaling, TOR signaling, 20E signaling, serotonin signaling, and NO signaling, plus activin upregulates InR and Torso. JH and 20E can both downregulate ecdysteroidogenesis. Our knowledge of these regulatory signaling pathways comes from studies in lepidoptera only (italic text), or from studies in both lepidoptera and diptera (bold text). PTTH, prothoracicotropic hormone; Cam-AdCyc, calmodulin-adenylase cyclase; NO, nitric oxide; JH, juvenile hormone; 20E, 20-hydroxyecdysone; ILP, insulin-like peptide. (Adapted from ; ).

Candidate Drosophila melanogaster genes, from OCR of the figure and alias matching: Ptth, babo, InR, ras, Akt, Raf, Tsc1, mTor, EcR, usp, ftz-f1, 5-HT1A, gce
Candidate Homo sapiens genes, from OCR of the figure and alias matching: SMAD2, TSC1, TSC2
